Indoxacarb
KEGG compound C18569

## Properties
* Formula: C22H17ClF3N3O7
* Exact mass: 527.0707
* Mol weight: 527.8345

## Classification
* Pesticides > Pesticides > Insecticides > Others

## Comment
* Same as: D06316

## Cross-references
* CAS: 173584-44-6
* PubChem: 124489243
* ChEBI: 38630
